Organism: Streptomyces coelicolor (strain ATCC BAA-471 / A3(2) / M145)

Member: Putative acyl-[acyl-carrier-protein] synthase MmyC, gene mmyC (SCP1.233.2), UniProt Q9JN82, EC 2.3.1.-
  Function: Probably involved in the biosynthesis of methylenomycin (Mm).
  Evidence for the pathway: curator inference (PMID:19054329)
Member: Beta-ketoacyl-[acyl-carrier-protein] synthase III RedP, gene redP (SCO5888), UniProt O54151, EC 2.3.1.180
  malonyl-[ACP] + acetyl-CoA + H(+) => 3-oxobutanoyl-[ACP] + CO2 + CoA [RHEA:12080] PMID:22136753
  Function: Transferase involved in the biosynthesis of undecylprodiginine (PubMed:11514230, PubMed:15734646, PubMed:22136753). It initiates the biosynthetic process by condensing an acetyl-CoA starter unit with malonyl-ACP (PubMed:22136753). Is specific for the straight-chain acetyl-CoA and malonyl-RedQ (PubMed:22136753). It cannot use 2-methylpropanoyl-CoA (isobutyryl-CoA) or malonyl-FabC, indicating that ACP specificity is one of the factors that permit a separation between prodiginine and fatty acid biosynthetic processes (PubMed:22136753).
  Evidence for the pathway: experimental (PMID:11514230, PMID:15734646)

Pathway: Antibiotic biosynthesis in Streptomyces coelicolor (strain ATCC BAA-471 / A3(2) / M145).
